GRK3 (Homo sapiens): relations recorded in INOH
These relations were computed from reaction records, so a cited paper may support only one of the underlying steps. Where INOH names a whole class, such as kinases, every member is listed, tested or not.

GRK3 changes the state of AKT1 [PMID 13678960, 15996891, 16303314]; AKT2 [PMID 13678960, 15996891, 16303314]; AKT3 [PMID 13678960, 15996891, 16303314].
GRK3 controls phosphorylation of AKT1 [PMID 15996891, 16303314]; AKT2 [PMID 15996891, 16303314]; AKT3 [PMID 15996891, 16303314].